Succinic acid is produced in the cytoplasm and mitochondria through the rTCA pathway (yellow arrow) and oTCA pathway (green arrow), respectively
Advancements in metabolic engineering: unlocking the potential of key organic acids for sustainable industrial applications. Tengfei Wang, et al. Front Bioeng Biotechnol. 2025;13(NA). PMC11933101, F2

Succinic acid is produced in the cytoplasm and mitochondria through the rTCA pathway (yellow arrow) and oTCA pathway (green arrow), respectively. The enzymes can be enhanced to increase metabolic flux, as indicated by the bold arrows. The glyoxylate pathway is represented by the dark green arrow, while gene suppression or deletion is denoted by the red arrow. Transmembrane transport is shown by dotted arrows. GalP-GLK,It refers to a transport system in Escherichia coli (E. coli) that involves two components: galactose penetrase (GalP) and glucokinase (GlK); pflB, pyruvate formate lyase; cs, citrate synthetase; ldhA, lactate dehydrogenase A; can, aconitase; sdh, succinate dehydrogenase; frd, fumarate reductase

Text mining of the figure suggests these Homo sapiens genes: MAEA, PAEP, PREP, PTPN22, CS, MDH2, IZUMO1R, SARDH, SDHB, SORD, SDS
